Organism: Vibrio parahaemolyticus serotype O3:K6 (strain RIMD 2210633)

Sub-pathway: D-glycero-alpha-D-manno-heptose 7-phosphate and D-glycero-beta-D-manno-heptose 7-phosphate from sedoheptulose 7-phosphate
Step 1 of 1: Phosphoheptose isomerase, gene gmhA (VP2288), UniProt Q87MG7, EC 5.3.1.28
  2 D-sedoheptulose 7-phosphate = D-glycero-alpha-D-manno-heptose 7-phosphate + D-glycero-beta-D-manno-heptose 7-phosphate [RHEA:27489]
  Cofactors: Zn(2+)
  Location: Cytoplasm
  Function: Catalyzes the isomerization of sedoheptulose 7-phosphate in D-glycero-D-manno-heptose 7-phosphate.
  Evidence for the pathway: by sequence model

Pathway: D-glycero-D-manno-heptose 7-phosphate biosynthesis (carbohydrate biosynthesis) in Vibrio parahaemolyticus serotype O3:K6 (strain RIMD 2210633).
